MNXR107148: 5-keto-D-gluconate 5-reductase

Reaction: NADH (MNXM10) + H(+) (MNXM1) + 5-dehydro-D-gluconate (MNXM963) = D-gluconate (MNXM341) + NAD(+) (MNXM8)
Mass and charge balanced.
Compounds:
- NADH (MNXM10; chebi:57945), C21H27N7O14P2, charge -2, SMILES NC(=O)C1=CN([C@@H]2O[C@H](COP(=O)([O-])OP(=O)([O-])OC[C@H]3O[C@@H](N4C=NC5=C4N=CN=C5N)[C@H](O)[C@@H]3O)[C@@H](O)[C@H]2O)C=CC1
- H(+) (MNXM1; mnx:PROTON), H, charge 1, SMILES [H+]
- 5-dehydro-D-gluconate (MNXM963; chebi:58143), C6H9O7, charge -1, SMILES O=C(CO)[C@@H](O)[C@H](O)[C@@H](O)C(=O)[O-]
- D-gluconate (MNXM341; chebi:18391), C6H11O7, charge -1, SMILES O=C([O-])[C@H](O)[C@@H](O)[C@H](O)[C@H](O)CO
- NAD(+) (MNXM8; chebi:57540), C21H26N7O14P2, charge -1, SMILES NC(=O)C1=CC=C[N+]([C@@H]2O[C@H](COP(=O)([O-])OP(=O)([O-])OC[C@H]3O[C@@H](N4C=NC5=C4N=CN=C5N)[C@H](O)[C@@H]3O)[C@@H](O)[C@H]2O)=C1
EC numbers: 1.1.1.69 (gluconate 5-dehydrogenase)

The same reaction in each source database:
- BiGG 5DKGR (5-keto-D-gluconate 5-reductase): 5-Dehydro-D-gluconate + H+ + Nicotinamide adenine dinucleotide - reduced = D-Gluconate + Nicotinamide adenine dinucleotide
- KEGG R01738 (D-gluconate:NAD+ 5-oxidoreductase): D-Gluconic acid + NAD+ <=> 5-Dehydro-D-gluconate + NADH + H+
- MetaCyc RXN0-7101: D-gluconate + NAD+ <=> 5-dehydro-D-gluconate + NADH + H+
- Rhea 23940: D-gluconate + NAD(+) = 5-dehydro-D-gluconate + NADH + H(+)
- ModelSEED rxn01276 (D-Gluconate:NAD+ 5-oxidoreductase; 5-keto-D-gluconate 5-reductase; 5-keto-D-gluconate reductase; 5-ketogluconate 5-reductase; 5-ketogluconate reductase; D-gluconate:NAD(P)+ 5-oxidoreductase; R01738; gluconate 5-dehydrogenase): NAD + GLCN = NADH + H+ + 5-Dehydrogluconate
- VMH GLCNOR: Nicotinamide adenine dinucleotide + D-gluconate => h + Nicotinamide adenine dinucleotide - reduced + 5-Dehydro-D-gluconate
